Relations of Homo sapiens VRK1 in Comparative Toxicogenomics Database, through Pathway Commons
Gene-to-gene relations here were derived automatically, often by joining two papers through a shared chemical. They need not mean that one gene acts on the other.

VRK1 has its expression controlled by TP53 [PMID 27233451].
VRK1 has its state changed by OGA.
VRK1 is affected by (-)-epigallocatechin 3-gallate [PMID 22079256]; 17beta-estradiol [PMID 19167446]; 2,2',4,4'-Tetrabromodiphenyl ether [PMID 31675489]; 2,3,7,8-tetrachlorodibenzodioxine [PMID 21570461, 21802500, 22574217, 32109520]; 2,4,6-tribromophenol [PMID 31675489]; 3,3',5,5'-tetrabromobisphenol A [PMID 31675489]; CGP 52608 [PMID 28238834]; Dasatinib [PMID 20579391]; Enterolactone [PMID 19167446]; FR900359 [PMID 37730182]; L-ascorbic acid [PMID 16443354]; Lactic Acid [PMID 30851411]; N-methyl-N-nitrosourea [PMID 27233451]; Resveratrol [PMID 19167446]; aflatoxin B1 [PMID 20106945]; all-trans-retinoic acid [PMID 16443354]; atrazine [PMID 22378314]; azathioprine [PMID 22623647]; benzo[a]pyrene [PMID 19770486, 20106945, 21632981, 21802500]; benzo[a]pyrene diol epoxide I [PMID 20382639]; bis(2-chloroethyl) sulfide [PMID 25102026]; bisphenol A [PMID 29275510, 31675489, 34947998, 37567409]; calcitriol [PMID 21592394]; cannabidiol [PMID 30096889]; carbamazepine [PMID 25979313].
VRK1 is affected by coumestrol [PMID 19167446]; cyclosporin A [PMID 20106945, 21632981]; decabromodiphenyl ether [PMID 31675489]; dicrotophos [PMID 28302478]; enzyme inhibitor [PMID 23301498]; paracetamol [PMID 22230336, 33387578]; perfluorooctanoic acid [PMID 26879310]; picoxystrobin [PMID 33512557]; piroxicam [PMID 21858171]; potassium chromate [PMID 22079256]; quercetin [PMID 21632981]; sodium arsenite [PMID 34032870]; sunitinib [PMID 31533062]; testosterone [PMID 21592394]; troglitazone [PMID 19140230]; urethane [PMID 28818685]; valproic acid [PMID 25979313, 29154799].
VRK1 is in a complex with RORA.